SCAMP4 (Homo sapiens): relations recorded in Comparative Toxicogenomics Database
Gene-to-gene relations here were derived automatically, often by joining two papers through a shared chemical. They need not mean that one gene acts on the other.

SCAMP4 has its expression controlled by INS [PMID 28628672].
SCAMP4 is affected by 17beta-estradiol [PMID 20823114]; 3-isobutyl-1-methyl-7H-xanthine [PMID 28628672]; 5-azacytidine [PMID 20823114]; Arsenic Trioxide [PMID 20458559]; FR900359 [PMID 37730182]; Resveratrol [PMID 23557933]; aristolochic acid A [PMID 33212167]; benzo[a]pyrene [PMID 27901495]; bisphenol F [PMID 28628672, 34186270]; bucladesine [PMID 20823114]; caffeine [PMID 35688186]; dexamethasone [PMID 28628672]; dicrotophos [PMID 28302478]; fulvestrant [PMID 31601247]; gold molecular entity [PMID 34973136]; indometacin [PMID 28628672]; ivermectin [PMID 32959892]; medroxyprogesterone acetate [PMID 20823114]; titanium dioxide [PMID 34973136]; valproic acid [PMID 29154799].